Relations of Homo sapiens MTBP in Comparative Toxicogenomics Database, through Pathway Commons
Gene-to-gene relations here were derived automatically, often by joining two papers through a shared chemical. They need not mean that one gene acts on the other.

MTBP has its expression controlled by NOG [PMID 27188386].
MTBP is affected by 1-chloro-2,4-dinitrobenzene; 2,3,7,8-tetrachlorodibenzodioxine [PMID 21570461, 22574217]; CGP 52608 [PMID 28238834]; Dasatinib [PMID 20579391]; aflatoxin B1 [PMID 27153756]; aflatoxin M1 [PMID 30928695]; all-trans-retinoic acid [PMID 33167477]; aristolochic acid A [PMID 33212167]; benzo[a]pyrene [PMID 22228805, 32234424]; bisphenol A [PMID 25181051, 29275510, 33376534]; butanal [PMID 26079696]; caffeine [PMID 35688186]; calcitriol [PMID 21592394]; cisplatin [PMID 27392435]; dicrotophos [PMID 28302478]; dorsomorphin [PMID 27188386]; hexadecanoic acid [PMID 28073184]; leflunomide [PMID 28988120]; methyl methanesulfonate [PMID 23649840]; methylmercury chloride [PMID 28001369]; paracetamol [PMID 22230336, 33387578]; phenylmercury acetate [PMID 26272509, 27188386]; sunitinib [PMID 31533062]; testosterone [PMID 21592394]; valproic acid [PMID 23179753, 24383497, 26272509, 27188386, 28001369].
MTBP is in a complex with RORA.